Bacterial cellulose biosynthesis in Pseudomonas fluorescens (strain SBW25)

Class: Glycan metabolism

Member: Cellulose synthase catalytic subunit [UDP-forming], gene bcsA (PFLU_0301), UniProt P58931, EC 2.4.1.12
  [(1->4)-beta-D-glucosyl](n) + UDP-alpha-D-glucose = [(1->4)-beta-D-glucosyl](n+1) + UDP + H(+) [RHEA:19929]
  Cofactors: Mg(2+)
  Regulation: Activated by bis-(3'-5') cyclic diguanylic acid (c-di-GMP).
  Location: Cell inner membrane; Multi-pass membrane protein
Member: Cyclic di-GMP-binding protein, gene bcsB (PFLU_0302), UniProt P58934
  Location: Cell inner membrane; Single-pass membrane protein
  Function: Binds the cellulose synthase activator, bis-(3'-5') cyclic diguanylic acid (c-di-GMP).
Member: Endoglucanase, gene bcsZ (PFLU_0303), UniProt Q8RSY9, EC 3.2.1.4
  Endohydrolysis of (1->4)-beta-D-glucosidic linkages in cellulose, lichenin and cereal beta-D-glucans.
  Location: Secreted
Member: Cellulose synthase operon protein C, gene bscS (PFLU_0304), UniProt P58937
  Function: Required for maximal bacterial cellulose synthesis.
